Possible Homo sapiens genes, matched automatically to the figure's text: MAL, NUDT1, HAND1, PRKAR2B, PRKAR2A, PRKAR1B, GAL, GPHA2, BATF3, HRAS, KRAS, PRKACB, KITLG, PRKACA, PRKAR1A, NRAS, PRKACG

Caption: A simplified schematic representation of the three well-characterized glucose-response pathways in S. cerevisiae. (a) The main glucose repression pathway. In response to high glucose concentrations, the complex containing the Snf1 kinase inhibits the Mig1 repressor-containing complex and thus represses genes involved in respiration, gluconeogenesis and the metabolism of alternative carbon sources, such as galactose (GAL genes) and maltose (MAL genes). Protein phosphatase type 1 (PP1) acts in a complex with Reg1 to down-regulate Snf1 in low-glucose conditions. Glucose phosphorylation by Hxk2 is required for this pathway, but the step at which it acts is not known. (b) The Snf3/Rgt2 glucose-sensing pathway. In the absence of glucose, Rgt1 acts in a complex with Std1 and Mth1 as a transcriptional repressor of the HXT1-HXT4 genes. When glucose is present, the transcription factor Rgt1 is inactivated through SCF-Grr1-mediated inactivation and degradation of Mth1 and Std1, and hyperphosphorylation by an unknown kinase, resulting in dissociation of Rgt1 from the HXT promoters. Snf3 triggers the induction of HXT1-HXT4 in response to low glucose concentrations. High glucose concentrations further enhance HXT1 expression through Rgt2 in a process that involves conversion of Rgt1 into a transcriptional activator. (c) The Gpr1/Gpa2 glucose-sensing pathway. High glucose concentrations activate cAMP synthesis by the adenylate cyclase Cyr1 (which is dependent on Ras) through the Gpr1/Gpa2 G-protein-coupled receptor system in a glucose-phosphorylation-dependent manner. The resulting activation of protein kinase A (PKA) affects a wide variety of target genes involved in, for example, carbon metabolism and stress resistance. Some of these effects are mediated by the Msn2 and Msn4 transcription factors. STRE, stress-response element. See text for further details.
Paper: Multi-level response of the yeast genome to glucose. Ruud Geladé, et al. Genome Biol. 2003;4(11):233-233. PMC329105, F1
Pathway figure: Simplified schematic representation of the three well-characterized glucose-response pathways in S
